MNXR200618: reaction in the MetaNetX namespace

Reaction: ADP-D-glycero-beta-D-manno-heptose + beta-L-Fuc-(1->3)-alpha-D-GlcNAc-PP-Und = alpha-D,D-Hep-(1->3)-beta-L-Fuc-(1->3)-alpha-D-GlcNAc-diphospho-ditrans,octacis-undecaprenol + H(+) + ADP
Mass and charge balanced.
Compounds:
- ADP-D-glycero-beta-D-manno-heptose (MNXM1107947; chebi:59967), C17H25N5O16P2, charge -2, SMILES NC1=C2N=CN([C@@H]3O[C@H](COP(=O)([O-])OP(=O)([O-])O[C@@H]4O[C@H]([C@H](O)CO)[C@@H](O)[C@H](O)[C@@H]4O)[C@@H](O)[C@H]3O)C2=NC=N1
- beta-L-Fuc-(1->3)-alpha-D-GlcNAc-PP-Und (MNXM1559538; metacycM:CPD-24812), C69H113NO16P2, charge -2, SMILES CC(=O)N[C@H]1[C@@H](OP(=O)([O-])OP(=O)([O-])OC/C=C(/C)CC/C=C(/C)CC/C=C(/C)CC/C=C(/C)CC/C=C(/C)CC/C=C(/C)CC/C=C(/C)CC/C=C(/C)CC/C=C(\C)CC/C=C(\C)CCC=C(C)C)O[C@H](CO)[C@@H](O)[C@@H]1O[C@H]1O[C@@H](C)[C@@H](O)[C@@H](O)[C@@H]1O
- alpha-D,D-Hep-(1->3)-beta-L-Fuc-(1->3)-alpha-D-GlcNAc-diphospho-ditrans,octacis-undecaprenol (MNXM1560177; metacycM:CPD2DNV-24), C76H125NO22P2, charge -2, SMILES CC(=O)N[C@H]1[C@@H](OP(=O)([O-])OP(=O)([O-])OC/C=C(/C)CC/C=C(/C)CC/C=C(/C)CC/C=C(/C)CC/C=C(/C)CC/C=C(/C)CC/C=C(/C)CC/C=C(/C)CC/C=C(\C)CC/C=C(\C)CCC=C(C)C)O[C@H](CO)[C@@H](O)[C@@H]1O[C@H]1O[C@@H](C)[C@@H](O)[C@@H](O[C@H]2O[C@H]([C@H](O)CO)[C@@H](O)[C@H](O)[C@@H]2O)[C@@H]1O
- H(+) (MNXM1; mnx:PROTON), H, charge 1, SMILES [H+]
- ADP (MNXM40333; chebi:456216), C10H12N5O10P2, charge -3, SMILES NC1=NC=NC2=C1N=CN2[C@@H]1O[C@H](COP(=O)([O-])OP(=O)([O-])[O-])[C@@H](O)[C@H]1O
EC numbers: 2.4.1

The same reaction in each source database:
- MetaCyc RXN2DNV-18: ADP-D-glycero-beta-D-manno-heptose + beta-L-Fuc-(1->3)-alpha-D-GlcNAc-PP-Und => alpha-D,D-Hep-(1->3)-beta-L-Fuc-(1->3)-alpha-D-GlcNAc-diphospho-ditrans,octacis-undecaprenol + ADP + H+
